CCT196969
Type: synthetic organic

Targets:
B-Raf proto-oncogene, serine/threonine kinase [BRAF] (inhibitor, inhibition; pIC50 7.0; human; PMID 25500121)
LCK proto-oncogene, Src family tyrosine kinase [LCK] (inhibitor, inhibition; pIC50 7.7; human; PMID 25500121)
Raf-1 proto-oncogene, serine/threonine kinase [RAF1] (inhibitor, inhibition; pIC50 8.0; human; PMID 25500121)
SRC proto-oncogene, non-receptor tyrosine kinase [SRC] (inhibitor, inhibition; pIC50 7.5; human; PMID 25500121)